OTC: pathway-derived functional interactions
Reactome functional interaction network. Organism: Homo sapiens.

OTC is acted on by [catalysis] PITRM1, PMPCA, PMPCB.
OTC is functionally linked, without direction, to [same complex, shared input] DNAJC19, GRPEL1, GRPEL2, HSPA9, PAM16, TIMM17A, TIMM17B, TIMM21, TIMM23, TIMM44, TIMM50.